Abu-Soud1999_HomoArginine (BioModels MODEL9087988095)

Publication: PMID 10493814

Compartments: default_compartment (size 1e-18); geometry (size 1.6667e-18)

Species
- Im_minus_nNOS [geometry]: initial 1
- Imidazole [geometry]: initial 0
- Homoarginine [geometry]: initial 6000
- Im_minus_nNOS_minus_Homoarginine [geometry]: initial 0
- nNOS_minus_Homoarginine [geometry]: initial 0

Reactions
1. Imidazole_release: Im_minus_nNOS_minus_Homoarginine [geometry] <=> nNOS_minus_Homoarginine [geometry] + Imidazole [geometry]
   rate = kf * Im_minus_nNOS_minus_Homoarginine - kb * nNOS_minus_Homoarginine * Imidazole
   with kf = 7e-17 litre second^-1, kb = 3.33333e-19 litre^2 10^-6 mole^-1 second^-1
   Release of Imidazole from complex of Homoarginine and Imidazole bound rat brain neuronal Nitric Oxide Synthase. Abu-Soud HM et al. Biochemistry. 1999 21;38(38):12446-51
2. Homoarginine_binding: Homoarginine [geometry] + Im_minus_nNOS [geometry] <=> Im_minus_nNOS_minus_Homoarginine [geometry]
   rate = kf * Homoarginine * Im_minus_nNOS - kb * Im_minus_nNOS_minus_Homoarginine
   with kf = 4.16667e-17 litre^2 10^-6 mole^-1 second^-1, kb = 4.16667e-13 litre second^-1
   Binding of Homoarginine to Imidazole bound rat brain neuronal Nitric Oxide Synthase. Only Kd is known, Kf and Kb need to be approximated accordingly to match kinetic profiles. Due to lack of appropriate graphs the choice of Kf and Kb here is arbitrary and matches only the Kd. Kd = 10mM = 10000uM Abu-Soud HM et al. Biochemistry. 1999 21;38(38):12446-51